Organism: Homo sapiens
Source: HGNC, mainclass

Members (4):
AIM2, IFI16, MNDA, PYHIN1

Category: Pyrin and HIN domain family